Reaction class: C1c-C5a:*-*:C1b+C1c+O1a-C1b+C1c+O5a
KEGG reaction class RC00089 (atom-type changes at the reaction centre, the different atoms and the matched atoms)

[Substrate-product pairs]
* 2-Dehydro-3-deoxy-D-gluconate / (4S)-4,6-Dihydroxy-2,5-dioxohexanoate
* Trehalose mycolic-beta-ketoester / Trehalose monomycolate
* 2,5-Didehydro-D-gluconate / 2-Keto-D-gluconic acid
* (4S)-4,6-Dihydroxy-2,5-dioxohexanoate / 2-Dehydro-3-deoxy-L-galactonate
* O-Phospho-4-hydroxy-L-threonine / 2-Amino-3-oxo-4-phosphonooxybutyrate
* (22S)-Hydroxy-3-oxochol-4-en-24-oyl-CoA / 3,22-Dioxochol-4-en-24-oyl-CoA
* 24-Hydroxy-3-oxocholest-4-en-26-oyl-CoA / 3,24-Dioxocholest-4-en-26-oyl-CoA
* Sphinganine / 3-Dehydrosphinganine
* D-Gluconic acid / 5-Dehydro-D-gluconate
* 2-Dehydro-3-deoxy-L-fuconate / 2,4-Diketo-3-deoxy-L-fuconate
* 2,5-Didehydro-D-gluconate / 2-Dehydro-L-idonate
* 5-Dehydro-D-fructose / D-Fructose
* D-Xylulose 5-phosphate / D-Arabinitol 1-phosphate
* D-Ribulose 5-phosphate / D-Ribitol 5-phosphate
* 2-Deoxy-D-gluconate / 3-Dehydro-2-deoxy-D-gluconate
* 3alpha,7alpha,12alpha-Trihydroxy-5beta-24-oxocholestanoyl-CoA / (24R,25R)-3alpha,7alpha,12alpha,24-Tetrahydroxy-5beta-cholestanoyl-CoA
* (24R,25R)-3alpha,7alpha,24-Trihydroxy-5beta-cholestanoyl-CoA / 3alpha,7alpha-Dihydroxy-5beta-24-oxocholestanoyl-CoA
* 3-Hydroxy-2,6-dimethyl-5-methylene-heptanoyl-CoA / 2,6-Dimethyl-5-methylene-3-oxo-heptanoyl-CoA
* D-Erythrulose / D-Threitol
* D-Erythrulose 1-phosphate / D-Erythritol 1-phosphate
* Sorbitol 6-phosphate / Sorbose 1-phosphate
* Threonate / 3-Dehydro-L-threonate
* 2-Dehydro-3-deoxy-L-rhamnonate / 2,4-Diketo-3-deoxy-L-fuconate
* 3-Hydroxyvalproic acid / 3-Oxovalproic acid
* Galactitol / L-Tagatose
* L-Idonate / 5-Dehydro-D-gluconate

[Reactions]
* 2-Dehydro-3-deoxy-D-gluconate + NAD+ <=> (4S)-4,6-Dihydroxy-2,5-dioxohexanoate + NADH + H+ (R01542)
* Trehalose monomycolate + NADP+ <=> Trehalose mycolic-beta-ketoester + NADPH + H+ (R13276)
* 2-Keto-D-gluconic acid + NADP+ <=> 2,5-Didehydro-D-gluconate + NADPH + H+ (R05823)
* 2-Dehydro-3-deoxy-L-galactonate + NAD+ <=> (4S)-4,6-Dihydroxy-2,5-dioxohexanoate + NADH + H+ (R11035)
* O-Phospho-4-hydroxy-L-threonine + NAD+ <=> 2-Amino-3-oxo-4-phosphonooxybutyrate + NADH + H+ (R05681)
* (22S)-Hydroxy-3-oxochol-4-en-24-oyl-CoA + NAD+ <=> 3,22-Dioxochol-4-en-24-oyl-CoA + NADH + H+ (R13470)
* 24-Hydroxy-3-oxocholest-4-en-26-oyl-CoA + NAD+ <=> 3,24-Dioxocholest-4-en-26-oyl-CoA + NADH + H+ (R13466)
* Sphinganine + NADP+ <=> 3-Dehydrosphinganine + NADPH + H+ (R02978)
* D-Gluconic acid + NADP+ <=> 5-Dehydro-D-gluconate + NADPH + H+ (R01740)
* 2-Dehydro-3-deoxy-L-fuconate + NAD+ <=> 2,4-Diketo-3-deoxy-L-fuconate + NADH + H+ (R10690)
* 2-Dehydro-L-idonate + NADP+ <=> 2,5-Didehydro-D-gluconate + NADPH + H+ (R08878)
* D-Fructose + NADP+ <=> 5-Dehydro-D-fructose + NADPH + H+ (R00871)
* D-Arabinitol 1-phosphate + NAD+ <=> D-Xylulose 5-phosphate + NADH + H+ (R09544)
* D-Ribitol 5-phosphate + NAD+ <=> D-Ribulose 5-phosphate + NADH + H+ (R01524)
* 2-Deoxy-D-gluconate + NAD+ <=> 3-Dehydro-2-deoxy-D-gluconate + NADH + H+ (R04049)
* (24R,25R)-3alpha,7alpha,12alpha,24-Tetrahydroxy-5beta-cholestanoyl-CoA + NAD+ <=> 3alpha,7alpha,12alpha-Trihydroxy-5beta-24-oxocholestanoyl-CoA + NADH + H+ (R04812)
* (24R,25R)-3alpha,7alpha,24-Trihydroxy-5beta-cholestanoyl-CoA + NAD+ <=> 3alpha,7alpha-Dihydroxy-5beta-24-oxocholestanoyl-CoA + NADH + H+ (R04810)
* 3-Hydroxy-2,6-dimethyl-5-methylene-heptanoyl-CoA + NAD+ <=> 2,6-Dimethyl-5-methylene-3-oxo-heptanoyl-CoA + NADH + H+ (R06413)
* D-Threitol + NADP+ <=> D-Erythrulose + NADPH + H+ (R08573)
* D-Ribitol 5-phosphate + NADP+ <=> D-Ribulose 5-phosphate + NADPH + H+ (R01525)
* D-Threitol + NAD+ <=> D-Erythrulose + NADH + H+ (R11342)
* 2-Keto-D-gluconic acid + Acceptor <=> 2,5-Didehydro-D-gluconate + Reduced acceptor (R07153)
* D-Erythritol 1-phosphate + NADP+ <=> D-Erythrulose 1-phosphate + NADPH + H+ (R11341)
* D-Gluconic acid + NAD+ <=> 5-Dehydro-D-gluconate + NADH + H+ (R01738)
* Sorbitol 6-phosphate + NADP+ <=> Sorbose 1-phosphate + NADPH + H+ (R03234)
* Threonate + NAD+ <=> 3-Dehydro-L-threonate + NADH + H+ (R03733)
* 2-Dehydro-3-deoxy-L-rhamnonate + NAD+ <=> 2,4-Diketo-3-deoxy-L-fuconate + NADH + H+ (R11339)
* 3-Hydroxyvalproic acid <=> 3-Oxovalproic acid (R08335)
* Galactitol + NAD+ <=> L-Tagatose + NADH + H+ (R11637)
* L-Idonate + NADP+ <=> 5-Dehydro-D-gluconate + NADPH + H+ (R05684)
* L-Idonate + NAD+ <=> 5-Dehydro-D-gluconate + NADH + H+ (R05683)

[Pathways]
* Pentose and glucuronate interconversions (rn00040)
* Fructose and mannose metabolism (rn00051)
* Ascorbate and aldarate metabolism (rn00053)
* Mycolic acid biosynthesis (rn00074)
* Primary bile acid biosynthesis (rn00120)
* Sphingolipid metabolism (rn00600)
* Vitamin B6 metabolism (rn00750)
* Pinene, camphor and geraniol degradation (rn00907)
* Drug metabolism - cytochrome P450 (rn00982)
* Steroid degradation (rn00984)
* Metabolic pathways (rn01100)
* Biosynthesis of secondary metabolites (rn01110)
* Microbial metabolism in diverse environments (rn01120)
* Biosynthesis of cofactors (rn01240)

[Orthologs]
* 2-dehydro-3-deoxy-D-gluconate 5-dehydrogenase [EC:1.1.1.127] (K00065)
* 4-hydroxythreonine-4-phosphate dehydrogenase [EC:1.1.1.262] (K00097)
* L-idonate 5-dehydrogenase [EC:1.1.1.264] (K00098)
* 3-dehydrosphinganine reductase [EC:1.1.1.102] (K04708)
* ribitol-5-phosphate 2-dehydrogenase (NADP+) [EC:1.1.1.405] (K05352)
* 2,5-diketo-D-gluconate reductase A [EC:1.1.1.346] (K06221)
* (3R)-3-hydroxyacyl-CoA dehydrogenase / 3a,7a,12a-trihydroxy-5b-cholest-24-enoyl-CoA hydratase / enoyl-CoA hydratase 2 [EC:1.1.1.- 4.2.1.107 4.2.1.119] (K12405)
* 2-dehydro-3-deoxy-L-fuconate 4-dehydrogenase [EC:1.1.1.434] (K18335)
* L-sorbose 1-phosphate reductase [EC:1.1.1.-] (K19956)
* ribulose-5-phosphate 2-dehydrogenase [EC:1.1.1.137] (K21680)
* ribitol-5-phosphate 2-dehydrogenase (NADP+) / D-ribitol-5-phosphate cytidylyltransferase [EC:1.1.1.405 2.7.7.40] (K21681)
* 2-dehydro-3-deoxy-L-rhamnonate dehydrogenase (NAD+) [EC:1.1.1.401] (K21883)
* mycolic acid reductase (K27306)
* (22S)-hydroxy-3-oxochol-4-en-24-oyl-CoA dehydrogenase [EC:1.1.1.-] (K28219)
* 2-dehydro-3-deoxy-L-galactonate 5-dehydrogenase [EC:1.1.1.389] (K28749)
